CATSPERD: pathway-derived functional interactions
Reactome functional interaction network. Organism: Homo sapiens.

CATSPERD is functionally linked, without direction, to [same complex] CATSPER1, CATSPER2, CATSPER3, CATSPER4.